Hydrogen Peroxide (part 8 of 23)
Homo sapiens, Comparative Toxicogenomics Database, MeSH D006861

- [Hydrogen Peroxide co-treated with Theophylline] results in increased expression of MED13L protein (PMID 18951874)
- [Hydrogen Peroxide co-treated with Theophylline] results in decreased expression of MED16 protein (PMID 18951874)
- [SNCA gene mutant form results in increased susceptibility to Hydrogen Peroxide] which results in increased metabolism of MEF2C protein (PMID 24290359)
- [Hydrogen Peroxide co-treated with Theophylline] results in increased expression of METTL15 protein (PMID 18951874)
- [Gallic Acid co-treated with gallocatechol co-treated with epigallocatechin gallate co-treated with epicatechin gallate] inhibits the reaction [Hydrogen Peroxide results in decreased expression of MFN1 protein] (PMID 29061316)
- [Hydrogen Peroxide co-treated with Theophylline] results in decreased expression of MGST2 protein (PMID 18951874)
- Resveratrol inhibits the reaction [Hydrogen Peroxide results in decreased expression of MIR126 mRNA] (PMID 24107596)
- Hydrogen Peroxide promotes the reaction [MIR153 mRNA binds to NFE2L2 3' UTR] (PMID 24866057)
- MIR153 mRNA results in increased susceptibility to Hydrogen Peroxide (PMID 24866057)
- MIR24-2 results in increased susceptibility to Hydrogen Peroxide (PMID 21463514)
- MIR34A mRNA results in increased susceptibility to Hydrogen Peroxide (PMID 23600198)
- [3-benzyl-7-(2-benzoxazolyl)thio-1,2,3-triazolo(4,5-d)pyrimidine co-treated with Hydrogen Peroxide] results in increased expression of MLH1 mRNA (PMID 29854080)
- [Acetylcysteine co-treated with Hydrogen Peroxide] results in increased expression of MLH1 mRNA (PMID 29854080)
- [Vitamin E co-treated with Hydrogen Peroxide] results in increased methylation of MLH1 promoter (PMID 29854080)
- [Hydrogen Peroxide co-treated with Theophylline] results in decreased expression of MMAB protein (PMID 18951874)
- Hydrogen Peroxide inhibits the reaction [ursonic acid results in decreased expression of MMP1 mRNA] (PMID 31790661)
- loliolide inhibits the reaction [Hydrogen Peroxide results in increased expression of MMP1 mRNA] (PMID 30231594)
- anagliptin inhibits the reaction [Hydrogen Peroxide results in increased expression of MMP2 mRNA] (PMID 31586451)
- loliolide inhibits the reaction [Hydrogen Peroxide results in increased expression of MMP2 mRNA] (PMID 30231594)
- loliolide inhibits the reaction [Hydrogen Peroxide results in increased expression of MMP3 mRNA] (PMID 30231594)
- SNAI2 protein affects the reaction [Hydrogen Peroxide results in increased expression of MMP3 protein] (PMID 33522089)
- SNAI2 protein inhibits the reaction [SNHG3 mRNA affects the reaction [Hydrogen Peroxide results in increased expression of MMP3 protein]] (PMID 33522089)
- SNHG3 mRNA affects the reaction [Hydrogen Peroxide results in increased expression of MMP3 protein] (PMID 33522089)
- 3-methyladenine inhibits the reaction [Hydrogen Peroxide results in decreased expression of MMP9 protein] (PMID 32043704)
- acetovanillone inhibits the reaction [Hydrogen Peroxide results in increased expression of MMP9 mRNA] (PMID 26514923)
- Acetylcysteine inhibits the reaction [Hydrogen Peroxide results in increased expression of MMP9 mRNA] (PMID 26514923)
- anagliptin inhibits the reaction [Hydrogen Peroxide results in increased expression of MMP9 mRNA] (PMID 31586451)
- diphenyleneiodonium inhibits the reaction [Hydrogen Peroxide results in increased expression of MMP9 mRNA] (PMID 26514923)
- loliolide inhibits the reaction [Hydrogen Peroxide results in increased expression of MMP9 mRNA] (PMID 30231594)
- lycium barbarum polysaccharide inhibits the reaction [Hydrogen Peroxide results in increased expression of MMP9 mRNA] (PMID 38202631)
- SNAI2 protein affects the reaction [Hydrogen Peroxide results in increased expression of MMP9 protein] (PMID 33522089)
- SNAI2 protein inhibits the reaction [SNHG3 mRNA affects the reaction [Hydrogen Peroxide results in increased expression of MMP9 protein]] (PMID 33522089)
- SNHG3 mRNA affects the reaction [Hydrogen Peroxide results in increased expression of MMP9 protein] (PMID 33522089)
- [Hydrogen Peroxide co-treated with Theophylline] results in decreased expression of MPHOSPH6 protein (PMID 18951874)
- [1,6-diaminohexane binds to TEMPO] inhibits the reaction [MPO protein results in increased degradation of Hydrogen Peroxide] (PMID 34085520)
- 4-amino-TEMPO inhibits the reaction [MPO protein results in increased degradation of Hydrogen Peroxide] (PMID 34085520)
- 4'-hydroxydiclofenac promotes the reaction [[Hydrogen Peroxide co-treated with MPO protein co-treated with Glutathione] results in increased glutathionylation of 5,5-dimethyl-1-pyrroline-1-oxide] (PMID 28754375)
- 4'-hydroxydiclofenac promotes the reaction [Hydrogen Peroxide results in increased activity of MPO protein] (PMID 28754375)
- [Aminoglutethimide co-treated with Hydrogen Peroxide] results in increased oxidation of MPO protein (PMID 26102013)
- Ascorbic Acid inhibits the reaction [[MPO protein co-treated with Hydrogen Peroxide] results in increased oxidation of Albuterol] (PMID 19462961)
- Ascorbic Acid inhibits the reaction [[MPO protein co-treated with Hydrogen Peroxide] results in increased oxidation of Fenoterol] (PMID 19462961)
- [Cadaverine binds to TEMPO] inhibits the reaction [MPO protein results in increased degradation of Hydrogen Peroxide] (PMID 34085520)
- desmethylnaproxen promotes the reaction [[Hydrogen Peroxide co-treated with MPO protein co-treated with Glutathione] results in increased glutathionylation of 5,5-dimethyl-1-pyrroline-1-oxide] (PMID 28754375)
- desmethylnaproxen promotes the reaction [Hydrogen Peroxide results in increased activity of MPO protein] (PMID 28754375)
- [ethylenediamine binds to TEMPO] inhibits the reaction [MPO protein results in increased degradation of Hydrogen Peroxide] (PMID 34085520)
- Glutathione inhibits the reaction [[MPO protein co-treated with Hydrogen Peroxide] results in increased oxidation of Albuterol] (PMID 19462961)
- Glutathione inhibits the reaction [[MPO protein co-treated with Hydrogen Peroxide] results in increased oxidation of Fenoterol] (PMID 19462961)
- [Hydrogen Peroxide co-treated with MPO protein co-treated with Glutathione] results in increased glutathionylation of 5,5-dimethyl-1-pyrroline-1-oxide (PMID 28754375)
- Hydrogen Peroxide promotes the reaction [MPO protein results in increased oxidation of dibromoacetonitrile] (PMID 25614581)
- Hydrogen Peroxide promotes the reaction [[MPO protein results in increased oxidation of dibromoacetonitrile] which results in increased chemical synthesis of Cyanides] (PMID 25614581)
- [Hydrogen Peroxide results in increased activity of MPO protein] which results in increased oxidation of and results in increased susceptibility to 4'-hydroxydiclofenac (PMID 28754375)
- [Hydrogen Peroxide results in increased activity of MPO protein] which results in increased oxidation of and results in increased susceptibility to 5-hydroxydiclofenac (PMID 28754375)
- [Hydrogen Peroxide results in increased activity of MPO protein] which results in increased oxidation of and results in increased susceptibility to 5-hydroxyindomethacin (PMID 28754375)
- [Hydrogen Peroxide results in increased activity of MPO protein] which results in increased oxidation of and results in increased susceptibility to desmethylnaproxen (PMID 28754375)
- [Hydrogen Peroxide results in increased activity of MPO protein] which results in increased oxidation of and results in increased susceptibility to Diclofenac (PMID 28754375)
- [Hydrogen Peroxide results in increased activity of MPO protein] which results in increased oxidation of and results in increased susceptibility to Indomethacin metabolite (PMID 28754375)
- [Hydrogen Peroxide results in increased activity of MPO protein] which results in increased oxidation of and results in increased susceptibility to Naproxen (PMID 28754375)
- [Hydrogen Peroxide results in increased activity of MPO protein] which results in increased oxidation of Glutathione (PMID 28754375)
- [[Hydrogen Peroxide results in increased activity of MPO protein] which results in increased oxidation of Glutathione] which results in increased glutathionylation of 5,5-dimethyl-1-pyrroline-1-oxide (PMID 28754375)
- MitoTEMPO inhibits the reaction [MPO protein results in increased degradation of Hydrogen Peroxide] (PMID 34085520)
- [MPO protein co-treated with Chlorides co-treated with Threonine co-treated with Hydrogen Peroxide] results in increased chemical synthesis of Acrolein (PMID 26262998)
- [MPO protein co-treated with Hydrogen Peroxide co-treated with 5,5-dimethyl-1-pyrroline-1-oxide] results in increased metabolism of 2,4-dichloroaniline (PMID 20199096)
- [[MPO protein co-treated with Hydrogen Peroxide co-treated with 5,5-dimethyl-1-pyrroline-1-oxide] results in increased metabolism of 2,4-dichloroaniline] which results in increased expression of MPO protein modified form (PMID 20199096)
- [MPO protein co-treated with Hydrogen Peroxide co-treated with 5,5-dimethyl-1-pyrroline-1-oxide] results in increased metabolism of 2,4-xylidine (PMID 20199096)
- [[MPO protein co-treated with Hydrogen Peroxide co-treated with 5,5-dimethyl-1-pyrroline-1-oxide] results in increased metabolism of 2,4-xylidine] which results in increased expression of MPO protein modified form (PMID 20199096)
- [MPO protein co-treated with Hydrogen Peroxide co-treated with 5,5-dimethyl-1-pyrroline-1-oxide] results in increased metabolism of 2,6-xylidine (PMID 20199096)
- [[MPO protein co-treated with Hydrogen Peroxide co-treated with 5,5-dimethyl-1-pyrroline-1-oxide] results in increased metabolism of 2,6-xylidine] which results in increased expression of MPO protein modified form (PMID 20199096)
- [MPO protein co-treated with Hydrogen Peroxide co-treated with 5,5-dimethyl-1-pyrroline-1-oxide] results in increased metabolism of 2-anisidine (PMID 20199096)
- [[MPO protein co-treated with Hydrogen Peroxide co-treated with 5,5-dimethyl-1-pyrroline-1-oxide] results in increased metabolism of 2-anisidine] which results in increased expression of MPO protein modified form (PMID 20199096)
- [MPO protein co-treated with Hydrogen Peroxide co-treated with 5,5-dimethyl-1-pyrroline-1-oxide] results in increased metabolism of 2-chloroaniline (PMID 20199096)
- [[MPO protein co-treated with Hydrogen Peroxide co-treated with 5,5-dimethyl-1-pyrroline-1-oxide] results in increased metabolism of 2-chloroaniline] which results in increased expression of MPO protein modified form (PMID 20199096)
- [MPO protein co-treated with Hydrogen Peroxide co-treated with 5,5-dimethyl-1-pyrroline-1-oxide] results in increased metabolism of 2-toluidine (PMID 20199096)
- [[MPO protein co-treated with Hydrogen Peroxide co-treated with 5,5-dimethyl-1-pyrroline-1-oxide] results in increased metabolism of 2-toluidine] which results in increased expression of MPO protein modified form (PMID 20199096)
- [MPO protein co-treated with Hydrogen Peroxide co-treated with 5,5-dimethyl-1-pyrroline-1-oxide] results in increased metabolism of 3,4-dichloroaniline (PMID 20199096)
- [[MPO protein co-treated with Hydrogen Peroxide co-treated with 5,5-dimethyl-1-pyrroline-1-oxide] results in increased metabolism of 3,4-dichloroaniline] which results in increased expression of MPO protein modified form (PMID 20199096)
- [MPO protein co-treated with Hydrogen Peroxide co-treated with 5,5-dimethyl-1-pyrroline-1-oxide] results in increased metabolism of 3,4-xylidine (PMID 20199096)
- [[MPO protein co-treated with Hydrogen Peroxide co-treated with 5,5-dimethyl-1-pyrroline-1-oxide] results in increased metabolism of 3,4-xylidine] which results in increased expression of MPO protein modified form (PMID 20199096)
- [MPO protein co-treated with Hydrogen Peroxide co-treated with 5,5-dimethyl-1-pyrroline-1-oxide] results in increased metabolism of 3-anisidine (PMID 20199096)
- [[MPO protein co-treated with Hydrogen Peroxide co-treated with 5,5-dimethyl-1-pyrroline-1-oxide] results in increased metabolism of 3-anisidine] which results in increased expression of MPO protein modified form (PMID 20199096)
- [MPO protein co-treated with Hydrogen Peroxide co-treated with 5,5-dimethyl-1-pyrroline-1-oxide] results in increased metabolism of 3-chloroaniline (PMID 20199096)
- [[MPO protein co-treated with Hydrogen Peroxide co-treated with 5,5-dimethyl-1-pyrroline-1-oxide] results in increased metabolism of 3-chloroaniline] which results in increased expression of MPO protein modified form (PMID 20199096)
- [MPO protein co-treated with Hydrogen Peroxide co-treated with 5,5-dimethyl-1-pyrroline-1-oxide] results in increased metabolism of 3-toluidine (PMID 20199096)
- [[MPO protein co-treated with Hydrogen Peroxide co-treated with 5,5-dimethyl-1-pyrroline-1-oxide] results in increased metabolism of 3-toluidine] which results in increased expression of MPO protein modified form (PMID 20199096)
- [MPO protein co-treated with Hydrogen Peroxide co-treated with 5,5-dimethyl-1-pyrroline-1-oxide] results in increased metabolism of 4-aminobenzonitrile (PMID 20199096)
- [[MPO protein co-treated with Hydrogen Peroxide co-treated with 5,5-dimethyl-1-pyrroline-1-oxide] results in increased metabolism of 4-aminobenzonitrile] which results in increased expression of MPO protein modified form (PMID 20199096)
- [MPO protein co-treated with Hydrogen Peroxide co-treated with 5,5-dimethyl-1-pyrroline-1-oxide] results in increased metabolism of 4-chloroaniline (PMID 20199096)
- [[MPO protein co-treated with Hydrogen Peroxide co-treated with 5,5-dimethyl-1-pyrroline-1-oxide] results in increased metabolism of 4-chloroaniline] which results in increased expression of MPO protein modified form (PMID 20199096)
- [MPO protein co-treated with Hydrogen Peroxide co-treated with 5,5-dimethyl-1-pyrroline-1-oxide] results in increased metabolism of 4-ethylaniline (PMID 20199096)
- [[MPO protein co-treated with Hydrogen Peroxide co-treated with 5,5-dimethyl-1-pyrroline-1-oxide] results in increased metabolism of 4-ethylaniline] which results in increased expression of MPO protein modified form (PMID 20199096)
- [MPO protein co-treated with Hydrogen Peroxide co-treated with 5,5-dimethyl-1-pyrroline-1-oxide] results in increased metabolism of 4-fluoroaniline (PMID 20199096)
- [[MPO protein co-treated with Hydrogen Peroxide co-treated with 5,5-dimethyl-1-pyrroline-1-oxide] results in increased metabolism of 4-fluoroaniline] which results in increased expression of MPO protein modified form (PMID 20199096)
- [MPO protein co-treated with Hydrogen Peroxide co-treated with 5,5-dimethyl-1-pyrroline-1-oxide] results in increased metabolism of 4-nitroaniline (PMID 20199096)
- [[MPO protein co-treated with Hydrogen Peroxide co-treated with 5,5-dimethyl-1-pyrroline-1-oxide] results in increased metabolism of 4-nitroaniline] which results in increased expression of MPO protein modified form (PMID 20199096)
- [MPO protein co-treated with Hydrogen Peroxide co-treated with 5,5-dimethyl-1-pyrroline-1-oxide] results in increased metabolism of 4-toluidine (PMID 20199096)
- [[MPO protein co-treated with Hydrogen Peroxide co-treated with 5,5-dimethyl-1-pyrroline-1-oxide] results in increased metabolism of 4-toluidine] which results in increased expression of MPO protein modified form (PMID 20199096)
- [MPO protein co-treated with Hydrogen Peroxide co-treated with 5,5-dimethyl-1-pyrroline-1-oxide] results in increased metabolism of Aminoglutethimide (PMID 20199096)
- [[MPO protein co-treated with Hydrogen Peroxide co-treated with 5,5-dimethyl-1-pyrroline-1-oxide] results in increased metabolism of Aminoglutethimide] which results in increased expression of MPO protein modified form (PMID 20199096)
- [MPO protein co-treated with Hydrogen Peroxide co-treated with 5,5-dimethyl-1-pyrroline-1-oxide] results in increased metabolism of aniline (PMID 20199096)
- [[MPO protein co-treated with Hydrogen Peroxide co-treated with 5,5-dimethyl-1-pyrroline-1-oxide] results in increased metabolism of aniline] which results in increased expression of MPO protein modified form (PMID 20199096)
- [MPO protein co-treated with Hydrogen Peroxide co-treated with 5,5-dimethyl-1-pyrroline-1-oxide] results in increased metabolism of Procainamide (PMID 20199096)
- [[MPO protein co-treated with Hydrogen Peroxide co-treated with 5,5-dimethyl-1-pyrroline-1-oxide] results in increased metabolism of Procainamide] which results in increased expression of MPO protein modified form (PMID 20199096)
- [MPO protein co-treated with Hydrogen Peroxide] promotes the reaction [hydroquinone results in decreased activity of TOP2A protein] (PMID 15935818)
- [MPO protein co-treated with Hydrogen Peroxide] results in increased metabolism of hydroquinone (PMID 31248982)
- [[MPO protein co-treated with Hydrogen Peroxide] results in increased metabolism of hydroquinone] which results in increased chemical synthesis of quinone (PMID 31248982)
- [[[MPO protein co-treated with Hydrogen Peroxide] results in increased metabolism of hydroquinone] which results in increased chemical synthesis of quinone] which results in decreased activity of PTPN2 protein (PMID 31248982)
- [MPO protein co-treated with Hydrogen Peroxide] results in increased oxidation of Albuterol (PMID 19462961)
- [MPO protein co-treated with Hydrogen Peroxide] results in increased oxidation of and affects the activity of nimesulide metabolite (PMID 20939553)
- [MPO protein co-treated with Hydrogen Peroxide] results in increased oxidation of Fenoterol (PMID 19462961)
- [[MPO protein co-treated with Hydrogen Peroxide] results in increased oxidation of nimesulide metabolite] which results in increased chemical synthesis of nimesulide metabolite (PMID 20939553)
- [MPO protein co-treated with Hydrogen Peroxide] results in increased oxidation of Sulfamethoxazole (PMID 25531135)
- [[MPO protein co-treated with Hydrogen Peroxide] results in increased oxidation of Sulfamethoxazole] which results in increased chemical synthesis of 4-nitrososulfamethoxazole (PMID 25531135)
- [MPO protein co-treated with Hydrogen Peroxide] results in increased oxidation of Terbutaline (PMID 19462961)
- MPO protein results in increased degradation of Hydrogen Peroxide (PMID 34085520)
- [Putrescine binds to TEMPO] inhibits the reaction [MPO protein results in increased degradation of Hydrogen Peroxide] (PMID 34085520)
- Sodium Azide inhibits the reaction [[MPO protein co-treated with Hydrogen Peroxide] results in increased oxidation of Albuterol] (PMID 19462961)
- Sodium Azide inhibits the reaction [[MPO protein co-treated with Hydrogen Peroxide] results in increased oxidation of Fenoterol] (PMID 19462961)
- Sodium Cyanide inhibits the reaction [[MPO protein co-treated with Hydrogen Peroxide] results in increased oxidation of Albuterol] (PMID 19462961)
- Sodium Cyanide inhibits the reaction [[MPO protein co-treated with Hydrogen Peroxide] results in increased oxidation of Fenoterol] (PMID 19462961)
- [Spermine binds to TEMPO] inhibits the reaction [MPO protein results in increased degradation of Hydrogen Peroxide] (PMID 34085520)
- tempo carboxylic acid inhibits the reaction [MPO protein results in increased degradation of Hydrogen Peroxide] (PMID 34085520)
- TEMPOL-H inhibits the reaction [MPO protein results in increased degradation of Hydrogen Peroxide] (PMID 34085520)
- [trimethylenediamine binds to TEMPO] inhibits the reaction [MPO protein results in increased degradation of Hydrogen Peroxide] (PMID 34085520)
- [Hydrogen Peroxide co-treated with Quinic Acid analog] results in increased expression of MSH2 mRNA (PMID 21751221)
- [Hydrogen Peroxide results in increased expression of TP53 protein] which results in increased expression of MSH2 protein (PMID 15081873)
- MSH2 protein inhibits the reaction [POLK protein results in decreased susceptibility to Hydrogen Peroxide] (PMID 31294882)
- Pergolide inhibits the reaction [[Hydrogen Peroxide results in increased expression of TP53 protein] which results in increased expression of MSH2 protein] (PMID 15081873)
- SN50 peptide inhibits the reaction [[Hydrogen Peroxide results in increased expression of TP53 protein] which results in increased expression of MSH2 protein] (PMID 15081873)
- Calcimycin promotes the reaction [[Hydrogen Peroxide co-treated with Vanadates] results in increased expression of MSR1 mRNA alternative form] (PMID 10837497)
- [Hydrogen Peroxide co-treated with Vanadates] results in increased expression of MSR1 mRNA alternative form (PMID 10837497)
- MT2A protein inhibits the reaction [Hydrogen Peroxide results in increased abundance of Reactive Oxygen Species] (PMID 19433272)
- 2-(4-morpholinyl)-8-phenyl-4H-1-benzopyran-4-one inhibits the reaction [MT3 protein results in decreased susceptibility to Hydrogen Peroxide] (PMID 19767621)
- MT3 protein results in decreased susceptibility to Hydrogen Peroxide (PMID 12067712, 12383939, 19767621)
- RELA protein promotes the reaction [MT3 protein results in decreased susceptibility to Hydrogen Peroxide] (PMID 19767621)
- staurosporine aglycone inhibits the reaction [MT3 protein results in decreased susceptibility to Hydrogen Peroxide] (PMID 19767621)
- [Hydrogen Peroxide co-treated with Theophylline] results in decreased expression of MTG2 protein (PMID 18951874)
- [Hydrogen Peroxide co-treated with Theophylline] results in decreased expression of MTIF3 protein (PMID 18951874)
- [Hydrogen Peroxide co-treated with Theophylline] results in decreased expression of MTO1 protein (PMID 18951874)
- 3-methyladenine inhibits the reaction [Hydrogen Peroxide results in decreased phosphorylation of MTOR protein] (PMID 32043704)
- gingerol inhibits the reaction [Hydrogen Peroxide results in increased phosphorylation of MTOR protein] (PMID 27451028)
- 1,3-dimethylthiourea inhibits the reaction [Hydrogen Peroxide results in increased expression of MUC5AC protein] (PMID 10640773)
- 2-(2-amino-3-methoxyphenyl)-4H-1-benzopyran-4-one inhibits the reaction [Hydrogen Peroxide results in increased expression of MUC5AC mRNA] (PMID 10640773)
- 2-(2-amino-3-methoxyphenyl)-4H-1-benzopyran-4-one inhibits the reaction [Hydrogen Peroxide results in increased expression of MUC5AC protein] (PMID 10640773)
- Acetylcysteine inhibits the reaction [Hydrogen Peroxide results in increased expression of MUC5AC protein] (PMID 10640773)
- Dimethyl Sulfoxide inhibits the reaction [Hydrogen Peroxide results in increased expression of MUC5AC protein] (PMID 10640773)
- Resveratrol inhibits the reaction [Hydrogen Peroxide results in increased expression of MUC5AC mRNA] (PMID 33421718)
- RTKI cpd inhibits the reaction [Hydrogen Peroxide results in increased expression of MUC5AC mRNA] (PMID 10640773)
- RTKI cpd inhibits the reaction [Hydrogen Peroxide results in increased expression of MUC5AC protein] (PMID 10640773)
- [Hydrogen Peroxide co-treated with Theophylline] results in decreased expression of MYO19 protein (PMID 18951874)
- [Hydrogen Peroxide co-treated with Theophylline] results in increased expression of N4BP2L2 protein (PMID 18951874)
- [Hydrogen Peroxide co-treated with Theophylline] results in increased expression of NAPEPLD protein (PMID 18951874)
- Dithiothreitol inhibits the reaction [Hydrogen Peroxide results in decreased activity of NAT1 protein] (PMID 22835378)
- [Hydrogen Peroxide co-treated with Theophylline] results in decreased expression of NBEAL1 protein (PMID 18951874)
- [Hydrogen Peroxide co-treated with Theophylline] results in increased expression of NCK2 protein (PMID 18951874)
- [Gallic Acid co-treated with gallocatechol co-treated with epigallocatechin gallate co-treated with epicatechin gallate] inhibits the reaction [Hydrogen Peroxide results in decreased expression of ND1 protein] (PMID 29061316)
- Polyphenols inhibits the reaction [Hydrogen Peroxide results in decreased expression of ND1 protein] (PMID 30316844)
- NDRG2 protein results in increased susceptibility to Hydrogen Peroxide (PMID 22043305)
- [Hydrogen Peroxide co-treated with Theophylline] results in decreased expression of NDUFB2 protein (PMID 18951874)
- [Gallic Acid co-treated with gallocatechol co-treated with epigallocatechin gallate co-treated with epicatechin gallate] inhibits the reaction [Hydrogen Peroxide results in decreased expression of NDUFS1 mRNA] (PMID 29061316)
- tris(2-carboxyethyl)phosphine inhibits the reaction [Hydrogen Peroxide results in decreased activity of NEIL1 protein] (PMID 20622253)
- 2-(4-morpholinyl)-8-phenyl-4H-1-benzopyran-4-one inhibits the reaction [swietenine promotes the reaction [Hydrogen Peroxide results in increased expression of NFE2L2 mRNA]] (PMID 36880193)
- 2-(4-morpholinyl)-8-phenyl-4H-1-benzopyran-4-one inhibits the reaction [swietenine promotes the reaction [Hydrogen Peroxide results in increased expression of NFE2L2 protein]] (PMID 36880193)
- 4-((alpha-L-rhamnosyloxy)benzyl)isothiocyanate inhibits the reaction [Hydrogen Peroxide results in decreased expression of NFE2L2 mRNA] (PMID 31521693)
- alpha-Tocopherol promotes the reaction [Hydrogen Peroxide affects the localization of NFE2L2 protein] (PMID 36058301)
- [Arsenic results in increased abundance of Hydrogen Peroxide] which results in increased expression of and results in increased localization of NFE2L2 protein (PMID 14567983)
- [Arsenic results in increased abundance of Hydrogen Peroxide] which results in increased expression of NFE2L2 mRNA (PMID 14567983)
- Ascorbic Acid inhibits the reaction [Hydrogen Peroxide results in increased phosphorylation of NFE2L2 protein] (PMID 28285367)
- astaxanthine promotes the reaction [Hydrogen Peroxide results in increased expression of NFE2L2 mRNA] (PMID 33212048)
- brusatol inhibits the reaction [Saponins inhibits the reaction [Hydrogen Peroxide results in decreased expression of NFE2L2 protein]] (PMID 29274434)
- Curcumin inhibits the reaction [Hydrogen Peroxide results in decreased expression of NFE2L2 mRNA] (PMID 31521693)
- dendrobine promotes the reaction [Hydrogen Peroxide affects the localization of NFE2L2 protein] (PMID 36058301)
- [formononetin co-treated with Hydrogen Peroxide] results in increased expression of NFE2L2 mRNA (PMID 34077701)
- formononetin promotes the reaction [Hydrogen Peroxide affects the localization of NFE2L2 protein] (PMID 34077701)
- [Hydrogen Peroxide co-treated with 4-((alpha-L-rhamnosyloxy)benzyl)isothiocyanate] results in increased expression of NFE2L2 protein (PMID 31521693)
- [Hydrogen Peroxide co-treated with loliolide] results in increased expression of NFE2L2 protein (PMID 30231594)
- Hydrogen Peroxide results in increased activity of and affects the localization of NFE2L2 protein (PMID 33094643)
- Hydrogen Peroxide results in increased expression of and affects the localization of NFE2L2 protein (PMID 29486183)
- Hydrogen Peroxide results in increased expression of and results in increased phosphorylation of NFE2L2 protein (PMID 28285367)
- (+)-JQ1 compound promotes the reaction [Hydrogen Peroxide results in increased activity of and affects the localization of NFE2L2 protein] (PMID 33094643)
- NFE2L2 protein affects the reaction [dendrobine inhibits the reaction [Hydrogen Peroxide results in decreased expression of NQO1 protein]] (PMID 36058301)
- NFE2L2 protein affects the reaction [dendrobine inhibits the reaction [Hydrogen Peroxide results in decreased expression of SOD2 protein]] (PMID 36058301)
- NFE2L2 protein affects the reaction [[formononetin co-treated with Hydrogen Peroxide] results in increased expression of NQO1 mRNA] (PMID 34077701)
- NFE2L2 protein affects the reaction [[formononetin co-treated with Hydrogen Peroxide] results in increased expression of TXNRD1 mRNA] (PMID 34077701)
- NFE2L2 protein affects the reaction [Hydrogen Peroxide results in decreased expression of NQO1 protein] (PMID 36058301)
- NFE2L2 protein affects the reaction [Hydrogen Peroxide results in decreased expression of SOD2 protein] (PMID 36058301)
- NFE2L2 protein affects the reaction [Hydrogen Peroxide results in increased expression of TXNRD1 protein] (PMID 35227738)
- NFE2L2 protein affects the reaction [[polydatin co-treated with Hydrogen Peroxide] results in increased expression of NFE2L2 protein] (PMID 31705858)
- NFE2L2 protein affects the reaction [polydatin inhibits the reaction [Hydrogen Peroxide results in decreased expression of NQO1 protein]] (PMID 31705858)
- NFE2L2 protein results in decreased susceptibility to Hydrogen Peroxide (PMID 17360324)
- [polydatin co-treated with Hydrogen Peroxide] results in increased expression of NFE2L2 protein (PMID 31705858)
- Saponins inhibits the reaction [Hydrogen Peroxide results in decreased expression of NFE2L2 mRNA] (PMID 29274434)
- Saponins inhibits the reaction [Hydrogen Peroxide results in decreased expression of NFE2L2 protein] (PMID 29274434)
